ATP1B1
Organism: Homo sapiens

Complexes listed under this subunit:
- ATP1B1, ATP1A4 [PDB; PDB:8zyj]
- ATP1B1, ATP1A3, FXYD6 [PDB; PDB:8d3w, PDB:8d3x, PDB:8d3u, PDB:8d3y, PDB:8d3v]
- HT_DM_Cluster391: KLK10, KLK8, ATP1B1, CTSG, GZMK, KLK4 [Compleat; PMID 22036573]
- HEPACAM-MLC1-Na,K-ATPase-Kir4.1-AQP4-TRPV4 complex: ATP1B1, AQP4, KCNJ10, HEPACAM, MLC1, TRPV4 [CORUM; PMID 22328087]
- MLC1-Na,K-ATPase-Kir4.1-AQP4-TRPV4-syntrophin complex: ATP1B1, AQP4, KCNJ10, MLC1, TRPV4, SNTG1 [CORUM; PMID 22328087]